Pathway: 3-phenylpropanoate degradation
Organism: Klebsiella variicola (strain 342) (Klebsiella pneumoniae)

Class: Aromatic compound metabolism

Member: 3-(3-hydroxy-phenyl)propionate/3-hydroxycinnamic acid hydroxylase, gene mhpA (KPK_2201), UniProt B5XQI9, EC 1.14.13.127
  3-(3-hydroxyphenyl)propanoate + NADH + O2 + H(+) = 3-(2,3-dihydroxyphenyl)propanoate + NAD(+) + H2O [RHEA:24785]
  (2E)-3-(3-hydroxyphenyl)prop-2-enoate + NADH + O2 + H(+) = (2E)-3-(2,3-dihydroxyphenyl)prop-2-enoate + NAD(+) + H2O [RHEA:27846]
  Cofactors: FAD
  Function: Catalyzes the insertion of one atom of molecular oxygen into position 2 of the phenyl ring of 3-(3-hydroxyphenyl)propionate (3-HPP) and hydroxycinnamic acid (3HCI).
  Evidence for the pathway: by sequence model
Member: 2,3-dihydroxyphenylpropionate/2,3-dihydroxicinnamic acid 1,2-dioxygenase, gene mhpB (KPK_2202), UniProt B5XQJ0, EC 1.13.11.16
  3-(2,3-dihydroxyphenyl)propanoate + O2 = (2Z,4E)-2-hydroxy-6-oxonona-2,4-dienedioate + H(+) [RHEA:23840]
  (2E)-3-(2,3-dihydroxyphenyl)prop-2-enoate + O2 = (2Z,4E,7E)-2-hydroxy-6-oxonona-2,4,7-trienedioate + H(+) [RHEA:25054]
  Cofactors: Fe(2+)
  Function: Catalyzes the non-heme iron(II)-dependent oxidative cleavage of 2,3-dihydroxyphenylpropionic acid and 2,3-dihydroxicinnamic acid into 2-hydroxy-6-ketononadienedioate and 2-hydroxy-6-ketononatrienedioate, respectively.
  Evidence for the pathway: by sequence model
Member: 4-hydroxy-2-oxovalerate aldolase, gene mhpE (KPK_2206), UniProt B5XQJ4, EC 4.1.3.39
  (S)-4-hydroxy-2-oxopentanoate = acetaldehyde + pyruvate [RHEA:22624]
  Evidence for the pathway: by sequence model
Member: Acetaldehyde dehydrogenase, gene mhpF (KPK_2205), UniProt B5XQJ3, EC 1.2.1.10
  acetaldehyde + NAD(+) + CoA = acetyl-CoA + NADH + H(+) [RHEA:23288]
  Evidence for the pathway: by sequence model
